MLL4 and MLL3 complexes regulate expression of PPARG target genes in adipogenesis and hepatic steatosis (part 1 of 6)

Organism: Homo sapiens
Source: Reactome R-HSA-9841922

Part of: Epigenetic regulation of adipogenesis genes by MLL3 and MLL4 complexes

The ligand-activated complex of a master transcription regulator of adipogenesis, nuclear receptor PPARG, and its partner, nuclear receptor RXRA, recruits MLL3 and MLL4 complexes to target gene loci, leading to establishment of activating epigenetic chromatin marks. The existing experimental evidence implies that MLL3-ASCOM and MLL4-ASCOM complexes are recruited to PPARG:RXRA-target loci, as described below.
PPARG isoform PPARG2-positive adipocyte nuclei isolated from visceral adipose tissue show significantly higher expression level of KMT2C, the catalytic subunit of the MLL3 complex, and PAXIP1, a cofactor of MLL3 and KMT2D (MLL4) complexes, than PPARG2-negative nuclei (Yu et al. 2016). Based on mouse studies, PAXIP1 (PTIP), an accessory subunit of MLL3 and MLL4 complexes, is required for adipogenesis in mouse embryonic fibroblasts (MEFs) and primary preadipocytes. PAXIP1-deficient MEFs show significant defects in both PPARG- and CEBPA-stimulated adipogenesis (Cho et al. 2009). Knockout of Paxip1 gene in brown adipose tissue (BAT) leads to significant decrease of BAT in knockout mice, and a significant decrease of expression of markers shared between white adipose tissue and BAT, such as Pparg, Cebpa, and Fabp4, as well as BAT-specific/prevalent markers Prdm16, Cidea, Mpzl2 (Eva1), Ntrk3, Ucp1, Ppargc1a (Pgc1a), Cox5b and Cox8b (Cho et al. 2009). Paxip1 BAT knockout mice are cold intolerant, with impaired cold-mediated induction of genes involved in fatty acid catabolism, such as Cpt1a, Lpl, and Mlycd (Mcd) (Cho et al. 2009).
In prostate cancer, KMT2D and PPARG are overexpressed at the protein level relative to the normal tissue (Zhai et al. 2022). KMT2D knockdown significantly reduces the lipid droplet content in prostate cancer cell lines (Zhai et al. 2022). In prostate cancer tumors, KMT2D mRNA expression significantly correlates with mRNA expression of lipid metabolism genes FASN, ACC, SCD, and ACLY (Zhai et al. 2022). KMT2D knockdown in prostate cancer cell lines leads to significant decrease in the mRNA levels of ACC, ACLY, and FASN (Zhai et al. 2022). Stimulation of PPARG by the synthetic agonist rosiglitazone stimulates lipid synthesis in prostate cancer cell lines, but the effect of rosiglitazone is diminished upon KMT2D knockdown (Zhai et al. 2022).
In addition to regulating genes involved in lipid metabolism, the PPARG:RXRA complex (Nielsen et al. 2008) and MLL3/MLL4 complexes (Jang et al. 2019: supplementary information) may also regulate expression of some of the genes involved in glucose metabolism and the tricarboxylic acid (TCA) cycle.
Hepatic steatosis represents the synthesis and accumulation of triglycerides in hepatocytes which can, if prolonged, lead to the development of non-alcoholic fatty liver disease (NAFLD) that can progress to non-alcoholic steatohepatitis (NASH), ultimately resulting in liver cirrhosis (Hardy et al. 2016). Like Kmt2c (Mll3) delta/delta mice, which express catalytically inactive Kmt2c (Lee, Saha et al. 2008; Lee S., Lee J. et al. 2008), Kmt2d (Mll4)+/- mice, with deletion of one allele of Kmt2d, are resistant to high fat diet-induced hepatic steatosis, with Kmt2d+/- livers accumulating much less fat relative to wild type littermate controls in response to high fat diet feeding (Kim et al. 2016). Bulk transcriptomic analysis of Kmt2d+/- mouse livers shows that the expression of a large portion of high fat diet controlled genes requires Kmt2d (Kim et al. 2016). Among the defined hepatic steatotic transcription factors, which include MLXIPL (ChREBP), SREBF1 (SREBP1) isoform SREBP1c (SREBP 1C), the liver X receptors (LXRs) – NR1H3 (LXRA) and NR1H2 (LXRB), and PPARG, KMT2D has been reported to associate with LXRs (Lee S., Lee J. et al. 2008) and PPARG (Lee, Saha et al. 2008). No association between mouse orthologs of KMT2D and MLXIPL or SREBP1c could be detected (Kim et al. 2016).
Evidence (PubMed): 26980160, 18372346, 19583951, 27171244, 19047629, 36093518, 18981474, 27806304, 30335158

Steps, following the curated links (steps without a link are placed after those that make their inputs), 37 in all:

Step 1: ABL1 binds PPARG2
Activated ABL1 binds to PPARG isoform PPARG2 through an evolutionarily conserved PxxP motif located between amino acids 9-12 in the AF1 domain portion present only in the PPARG2 isoform (Keshet et al. 2014).
PPARG2 + p-Y226,Y393-ABL1 → p-Y226,Y393-ABL1:PPARG2
Compartment: nucleoplasm
Where:
  p-Y226,Y393-ABL1: with O4'-phospho-L-tyrosine at 226, O4'-phospho-L-tyrosine at 393
  p-Y226,Y393-ABL1:PPARG2 = complex of PPARG2, p-Y226,Y393-ABL1
Evidence (PubMed): 25368164
Leads to: step 2

Step 2: ABL1 phosphorylates PPARG2
ABL1 phosphorylates PPARG isoform PPARG2 on evolutionarily conserved tyrosine residues Y78 and Y102. While these tyrosine residues are present in the PPARG isoform PPARG1, PPARG1 is only poorly phosphorylated by ABL1, likely because PPARG1 lacks the PxxP motif involved in ABL1 binding to PPARG2. ABL1-mediated phosphorylation of PPARG2 stabilizes PPARG2 protein likely by interfering with ubiquitin-mediated proteasome degradation of PPARG2 (Keshet et al. 2014).
In mouse liver, ABL1 and PPARG2 levels are increased in response to high fat diet and ABL1-mediated phosphorylation of PPARG2 is implicated in increased transcriptional activity of PPARG2 which is involved in hepatic steatosis - accumulation of triglycerides within hepatocytes (Kim et al. 2016).
2 ATP + p-Y226,Y393-ABL1:PPARG2 → 2 ADP + p-Y78,Y102-PPARG2 + p-Y226,Y393-ABL1
Compartment: nucleoplasm
Catalyst: p-Y226,Y393-ABL1:PPARG2, protein tyrosine kinase activity (active unit: p-Y226,Y393-ABL1) (EC 2.7.10.2)
Where:
  p-Y78,Y102-PPARG2: with O4'-phospho-L-tyrosine at 78, O4'-phospho-L-tyrosine at 102
Evidence (PubMed): 27806304, 25368164
Leads to: step 3

Step 3: PPARG binds RXRA
PPARG (peroxisome proliferator activated receptor gamma) forms an obligate, evolutionarily conserved heterodimer with RXRA (retinoid X receptor alpha). The heterodimer was initially named ARF6 and isolated from HIB-1B cell line, derived from a brown adipose tissue tumor of a transgenic mouse, as a transcription factor complex bound to an adipocyte-specific enhancer of the Fabp4 (aP2) gene, and involved in stimulation of Fabp4 gene transcription. In this study, it could not be determined whether the PPARG isoform bound to RXRA was PPARG1 (PPARgamma1) or PPARG2 (PPARgamma2), although PPARG2 was much more abundant in HIB-1B cells (Tontonoz et al. 1994).
The dimerization of PPARG and RXRA involves several heterodimer interfaces, of which the interface in the ligand binding domain (LBD) was studied in most detail (Chandra et al. 2008). Analysis of the crystal structure of a heterodimer composed of recombinant ligand binding domains (LBDs) of PPARG and RXRA, where RXRA LBD was bound to the ligand 9-cis-retinoic acid and PPARG LBD was bound to one of the synthetic agonists, either rosiglitazone or GI262570, in the presence of the coactivator NCOA1 (SRC1), showed that the heterodimer was asymmetric (Gampe et al. 2000).
Three splicing isoforms have been reported for both mouse and human RXRA, named RXRA1 (RXRalpha1), RXRA2 (RXRalpha2), and RXRA3 (RXRalpha3), where RXRA1 is the canonical and most thoroughly studied isoform. All three isoforms are able to form a complex with PPARG and activate transcription of reporter gene constructs in a ligand-dependent manner. However, due to differential expression in different tissues, it is uncertain whether complexes of PPARG and RXRA2 or RXRA3 are physiologically relevant. Neither RXRA2 nor RXRA3 were detected in adipocytes (Kojo et al. 2004). Therefore, only the canonical RXRA (corresponding to RXRA1) is shown in this pathway.
Based on mouse studies, PHLDA1 (TDAG51) inhibits formation of heterodimers of PPARG and RXRA by competing with RXRA for binding to PPARG. Consequently, PHLDA1 inhibits transcription of PPARG target genes such as aP2 (FABP4) (Kim et al. 2021). Mouse Phlda1 is only expressed at early stages of adipogenic lineage, and its levels rapidly decrease at the onset of adipogenic differentiation (Burton et al. 2004). Phlda1 knockout mice develop mature-onset obesity, hepatic steatosis, and insulin resistance (Basseri et al. 2013). Phlda1 knockdown increases the level of nuclear Pparg and Pparg activity, and alleviates neuronal apoptosis induced by mitochondrial dysfunction and endoplasmic reticulum stress (Liu et al. 2023).
PPARG1, PPARG2, p-Y78,Y102-PPARG2 + 3 RXRA → PPARG:RXRA
Compartment: nucleoplasm
Negative regulators: PHLDA1:PPARG (active unit: PHLDA1)
Where:
  PPARG1, PPARG2, p-Y78,Y102-PPARG2 = any of PPARG1, PPARG2, p-Y78,Y102-PPARG2
  PPARG:RXRA = any of PPARG1:RXRA Heterodimer, PPARG2:RXRA Heterodimer, p-Y78,Y102-PPARG2:RXRA Heterodimer
  PPARG1:RXRA Heterodimer = complex of PPARG1, RXRA
  PPARG2:RXRA Heterodimer = complex of PPARG2, RXRA
  p-Y78,Y102-PPARG2:RXRA Heterodimer = complex of p-Y78,Y102-PPARG2, RXRA
  PHLDA1:PPARG = complex of PPARG1, PPARG2, p-Y78,Y102-PPARG2, PHLDA1
Evidence (PubMed): 33335079, 19043829, 10882139, 22961087, 36681251, 7838715, 15544927, 15033539
Leads to: step 4

Step 4: PPARG:RXRA heterodimer binds target gene loci
According to the model of PPARG:RXRA heterodimer function, the unliganded heterodimer binds to the regulatory elements of target genes (reviewed in Jeninga et al. 2009).
Based on studies in mouse model systems of white and brown adipocyte differentiation, and hepatic steatosis, the PPARG:RXRA heterodimer was shown to bind to the following adipogenesis genes:
ACSL1 gene (Nielsen et al. 2008: ChIP analysis of overlapping PPARG and RXRA binding sites in mouse white preadipocyte line 3T3 L1, shown in Figure 7)
ACSS3 gene (Kim et al. 2016: in mouse steatotic hepatocytes, both Pparg and the Mll4 complex bind to regulatory elements in the Acss3 gene locus)
ADIPOQ gene (Maeda et al. 2001: in cultured mouse 3T3-L1 white preadipocytes, PPARG agonists enhance mRNA expression and secretion of Adipoq, commonly known as adiponectin; based on a luciferase reporter assay, in which human ADIPOQ promoter was used in the reporter construct, PPARG agonists induce ADIPOQ promoter activation in 3T3-L1 cells; Combs et al. 2002: 14 day treatment of healthy human subjects with the PPARG agonist rosiglitazone increases circulating ADIPOQ protein; ADIPOQ serum protein levels are 5-fold suppressed in patients with severe insulin resistance caused by dominant-negative mutations in the PPARG gene; Iwaki et al. 2003: by EMSA, human PPARG:RXRA heterodimer directly binds to PPRE in the promoter region of the human ADIPOQ gene; the human ADIPOQ gene promoter contains a response element for the liver receptor homolog-1 - LRH1 - officially known as NR5A2 - in the vicinity of the PPRE and direct NR5A2 binding to the ADIPOQ gene promoter facilitates PPARG:RXRA-mediated induction of the ADIPOQ gene transcription)
AGPAT2 gene (Nielsen et al. 2008: ChIP analysis of overlapping PPARG and RXRA binding sites in mouse white preadipocyte line 3T3-L1; PPARG and RXRA bind to regulatory elements 10 kb upstream of the AGPAT2 gene transcription start site; Kim et al. 2016: in mouse steatotic hepatocytes, both Pparg and the Mll4 complex bind to regulatory elements in the Agpat2 gene locus)
ANGPTL4 gene (Nielsen et al. 2008: ChIP analysis of overlapping PPARG and RXRA binding sites in mouse white preadipocyte line 3T3-L1)
CD36 gene (Nielsen et al. 2008: ChIP analysis of overlapping PPARG and RXRA binding sites in mouse white preadipocyte line 3T3-L1; Kim et al. 2016: in mouse steatotic hepatocytes, both Pparg and the Mll4 complex bind to regulatory elements in the Cd36 gene locus)
CEBPA gene (Nielsen et al. 2008: ChIP analysis of overlapping PPARG and RXRA binding sites in mouse white preadipocyte line 3T3-L1; Jang et al. 2019: based on ChIP-seq analysis in mouse brown preadipocytes, PPARG binds to enhancers of the CEBPA gene)
CIDEC gene (Nielsen et al. 2008: ChIP analysis of overlapping PPARG and RXRA binding sites in mouse white preadipocyte line 3T3-L1; PPARG and RXRA associate with a region about 3 kb upstream of the CIDEC gene transcription start site; Kim et al. 2008: putative PPREs were identified in the mouse Cidec promoter; by ChIP, EMSA, and reporter assays, mouse Pparg2 binds to the PPREs in the promoter of the mouse Cidec gene; Kim et al. 2016: in mouse steatotic hepatocytes, both Pparg and the Mll4 complex bind to regulatory elements in the Cidec gene locus)
DGAT2 gene (Nielsen et al. 2008: ChIP analysis of overlapping PPARG and RXRA binding sites in mouse white preadipocyte line 3T3-L1, shown in Figure 7)
ELOVL5 (Kim et al. 2016: in mouse steatotic hepatocytes, both Pparg and the Mll4 complex bind to regulatory elements in the Elovl5 gene locus)
FABP4 gene (Tontonoz et al. 1994: based on a DNA mobility shift assay in HIB-1B cell line, derived from mouse brown adipocyte tumor (hibernoma), the PPARG:RXRA heterodimer binds the enhancer of the FABP4 gene; it could not be determined whether the Pparg isoform bound to Rxra was Pparg1 or Pparg2, although Pparg2 was much more abundant in HIB 1B cells; Qi et al. 2003: by ChIP, endogenous mouse Pparg - unspecified isoform - and recombinant mouse Pparg1 bind to Fabp4 gene promoter in MEFs stimulated to differentiate into adipocytes in the absence of Pparg ligands, although binding is increased in the presence of ligands; Ge et al. 2008: based on ChIP in MEFs, PPARG binds to the promoter region of the FABP4 gene)
GPAM (Kim et al. 2016: in mouse steatotic hepatocytes, both Pparg and the Mll4 complex bind to regulatory elements in the Gpam gene locus)
LIPE gene (Nielsen et al. 2008: ChIP analysis of overlapping PPARG and RXRA binding sites in mouse white preadipocyte line 3T3-L1, shown in Figure 7)
LPIN1 (LPN) gene (Nielsen et al. 2008: ChIP analysis of overlapping PPARG and RXRA binding sites in mouse white preadipocyte line 3T3-L1, shown in Figure 7)
LPL gene (Nielsen et al. 2008: ChIP analysis of overlapping PPARG and RXRA binding sites in mouse white preadipocyte line 3T3-L1)
MGLL gene (Nielsen et al. 2008: ChIP analysis of overlapping PPARG and RXRA binding sites in mouse white preadipocyte line 3T3-L1, shown in Figure 7)
PDK4 gene (Nielsen et al. 2008: ChIP analysis of overlapping PPARG and RXRA binding sites in mouse white preadipocyte line 3T3-L1)
PEX11A gene (Nielsen et al. 2008: ChIP analysis of overlapping PPARG and RXRA binding sites in mouse white preadipocyte line 3T3-L1)
PLIN1 gene (Nielsen et al. 2008: ChIP analysis of overlapping PPARG and RXRA binding sites in mouse white preadipocyte line 3T3-L1)
PLIN2 gene (Nielsen et al. 2008: ChIP analysis of overlapping PPARG and RXRA binding sites in mouse white preadipocyte line 3T3-L1; Kim et al. 2016: in mouse steatotic hepatocytes, both Pparg and the Mll4 complex bind to regulatory elements in the Plin2 gene locus)
PLIN4 gene (Nielsen et al. 2008: ChIP analysis of overlapping PPARG and RXRA binding sites in mouse white preadipocyte line 3T3-L1, shown in Figure 7)
PNPLA2 gene (Nielsen et al. 2008: ChIP analysis of overlapping PPARG and RXRA binding sites in mouse white preadipocyte line 3T3-L1)
PPARG gene (Nielsen et al. 2008: ChIP analysis of overlapping PPARG and RXRA binding sites in mouse white preadipocyte line 3T3-L1; PPARG and RXRA bind both just upstream of the promoter region of the PPARG2 isoform, and to a region ~15-25 kb downstream from the PPARG locus)
SCD gene (also known as SCD1 gene; Kim et al. 2016: in mouse steatotic hepatocytes, both Pparg and the Mll4 complex bind to regulatory elements in the Scd gene locus)
SCD5 (also known as SCD2 or SCD4; Scd4 in mouse; Kim et al. 2016: in mouse steatotic hepatocytes, both Pparg and the Mll4 complex bind to regulatory elements in the Scd4 gene locus)
THRSP (Kim et al. 2016: in mouse steatotic hepatocytes, both Pparg and the Mll4 complex bind to regulatory elements in the Thrsp gene locus).
Mouse gene Scd3, also identified as a direct steatotic target of Pparg and Mll4 in mice, is not conserved in humans.
Adipogenesis target genes of PPARG and MLL3/4:Nucleosomes + PPARG:RXRA → PPARG:RXRA:Adipogenesis genes:Nucleosomes
Compartment: nucleoplasm
Where:
  Adipogenesis target genes of PPARG and MLL3/4:Nucleosomes = any of ACSL1 gene:Nucleosome, ACSS3 gene:nucleosome, ADIPOQ gene:Nucleosome, AGPAT2 gene:nucleosome, ANGPTL4 gene:Nucleosome, CD36 gene:Nucleosomes, CEBPA gene:Nucleosome, CIDEC gene:nucleosome, DGAT2 gene:Nucleosome, ELOVL5 gene:nucleosome, FABP4 gene:Nucleosomes, GPAM gene:nucleosome, LIPE gene:Nucleosome, LPIN1 gene:Nucleosome, LPL gene:Nucleosome, MGLL gene:Nucleosome, PDK4 gene:Nucleosome, PEX11A gene:Nucleosome, PLIN1 gene:Nucleosome, PLIN2 gene:nucleosome, PLIN4 gene:Nucleosome, PNPLA2 gene:Nucleosome, PPARG gene:Nucleosomes, SCD gene:Nucleosome, SCD5 gene:nucleosome, THRSP gene:nucleosome
  ACSL1 gene:Nucleosome = complex of Nucleosome (Deacetylated), ACSL1 gene
  Nucleosome (Deacetylated) = complex of 2 HIST1H4 (H4C1), 2 Histone H2B, 2 Histone H2A, 2 Histone H3
  Histone H2B = any of HIST1H2BK, HIST3H2BB, HIST1H2BA (H2BC1), HIST1H2BC (H2BC4), HIST1H2BD (H2BC5), HIST1H2BL, HIST1H2BN, HIST1H2BM, HIST1H2BB (H2BC3), HIST1H2BH (H2BC9), HIST1H2BO, HIST2H2BE, HIST1H2BJ, H2BFS (H2BC12L)
  Histone H2A = any of Histone H2A-Bbd (H2AB1), HIST1H2AB (H2AC4), HIST1H2AJ, HIST1H2AD (H2AC7), HIST1H2AC (H2AC6), HIST2H2AA3, HIST2H2AC, H2AFJ (H2AJ), H2AFV (H2AZ2), H2AFX (H2AX)
  Histone H3 = any of HIST1H3A (H3C1), HIST2H3A (H3C15), H3F3A (H3-3A)
  ACSS3 gene:nucleosome = complex of Nucleosome (Deacetylated), ACSS3 gene
  ADIPOQ gene:Nucleosome = complex of Nucleosome (Deacetylated), ADIPOQ gene
  AGPAT2 gene:nucleosome = complex of Nucleosome (Deacetylated), AGPAT2 gene
  ANGPTL4 gene:Nucleosome = complex of Nucleosome (Deacetylated), ANGPTL4 gene
  CD36 gene:Nucleosomes = complex of Nucleosome (Deacetylated), CD36 gene
  CEBPA gene:Nucleosome = complex of Nucleosome (Deacetylated), CEBPA gene
  CIDEC gene:nucleosome = complex of Nucleosome (Deacetylated), CIDEC gene
  DGAT2 gene:Nucleosome = complex of Nucleosome (Deacetylated), DGAT2 gene
  ELOVL5 gene:nucleosome = complex of Nucleosome (Deacetylated), ELOVL5 gene
  FABP4 gene:Nucleosomes = complex of Nucleosome (Deacetylated), aP2 gene (FABP4)
  GPAM gene:nucleosome = complex of Nucleosome (Deacetylated), GPAM gene
  LIPE gene:Nucleosome = complex of Nucleosome (Deacetylated), LIPE gene
  LPIN1 gene:Nucleosome = complex of Nucleosome (Deacetylated), LPIN1 gene
  LPL gene:Nucleosome = complex of Nucleosome (Deacetylated), LPL gene
  MGLL gene:Nucleosome = complex of Nucleosome (Deacetylated), MGLL gene
  PDK4 gene:Nucleosome = complex of Nucleosome (Deacetylated), PDK4 gene
  PEX11A gene:Nucleosome = complex of Nucleosome (Deacetylated), PEX11A gene
  PLIN1 gene:Nucleosome = complex of Nucleosome (Deacetylated), PLIN1 gene
  PLIN2 gene:nucleosome = complex of PLIN2 gene, Nucleosome (Deacetylated)
  PLIN4 gene:Nucleosome = complex of Nucleosome (Deacetylated), PLIN4 gene
  PNPLA2 gene:Nucleosome = complex of Nucleosome (Deacetylated), PNPLA2 gene
  PPARG gene:Nucleosomes = complex of Nucleosome (Deacetylated), PPARG gene
  SCD gene:Nucleosome = complex of Nucleosome (Deacetylated), SCD gene
  SCD5 gene:nucleosome = complex of Nucleosome (Deacetylated), SCD5 gene
  THRSP gene:nucleosome = complex of Nucleosome (Deacetylated), THRSP gene
  PPARG:RXRA:Adipogenesis genes:Nucleosomes = any of PPARG:RXRA:ACSL1 gene:nucleosomes, p-Y78,Y102-PPARG2:RXRA:ACSS3 gene:nucleosomes, PPARG:RXRA:ADIPOQ gene:nucleosomes, PPARG:RXRA:AGPAT2 gene:nucleosomes, PPARG:RXRA:ANGPTL4 gene:nucleosomes, PPARG:RXRA:CD36 gene:nucleosomes, PPARG:RXRA:CEBPA gene:nucleosomes, PPARG:RXRA:CIDEC gene:nucleosomes, PPARG:RXRA:DGAT2 gene:nucleosomes, p-Y78,Y102-PPARG2:RXRA:ELOVL5 gene:nucleosomes, PPARG:RXRA:FABP4 gene:nucleosomes, p-Y78,Y102-PPARG2:RXRA:GPAM gene:nucleosomes, PPARG:RXRA:LIPE gene:nucleosomes, PPARG:RXRA:LPIN1 gene:nucleosomes, PPARG:RXRA:LPL gene:nucleosomes, PPARG:RXRA:MGLL gene:nucleosomes, PPARG:RXRA:PDK4 gene:nucleosomes, PPARG:RXRA:PEX11A gene:nucleosomes, PPARG:RXRA:PLIN1 gene:nucleosomes, PPARG:RXRA:PLIN2 gene:nucleosomes, PPARG:RXRA:PLIN4 gene:nucleosomes, PPARG:RXRA:PNPLA2 gene:nucleosomes, PPARG:RXRA:PPARG gene:nucleosomes, PPARG:RXRA:SCD gene:nucleosomes, p-Y78,Y102-PPARG2:RXRA:SCD5 gene:nucleosomes, p-Y78,Y102-PPARG2:RXRA:THRSP gene:nucleosomes
  PPARG:RXRA:ACSL1 gene:nucleosomes = complex of PPARG:RXRA, ACSL1 gene:Nucleosome
  p-Y78,Y102-PPARG2:RXRA:ACSS3 gene:nucleosomes = complex of p-Y78,Y102-PPARG2:RXRA Heterodimer, ACSS3 gene:nucleosome
  PPARG:RXRA:ADIPOQ gene:nucleosomes = complex of PPARG:RXRA, ADIPOQ gene:Nucleosome
  PPARG:RXRA:AGPAT2 gene:nucleosomes = complex of PPARG:RXRA, AGPAT2 gene:nucleosome
  PPARG:RXRA:ANGPTL4 gene:nucleosomes = complex of PPARG:RXRA, ANGPTL4 gene:Nucleosome
  PPARG:RXRA:CD36 gene:nucleosomes = complex of PPARG:RXRA, CD36 gene:Nucleosomes
  PPARG:RXRA:CEBPA gene:nucleosomes = complex of PPARG:RXRA, CEBPA gene:Nucleosome
  PPARG:RXRA:CIDEC gene:nucleosomes = complex of PPARG:RXRA, CIDEC gene:nucleosome
  PPARG:RXRA:DGAT2 gene:nucleosomes = complex of PPARG:RXRA, DGAT2 gene:Nucleosome
  p-Y78,Y102-PPARG2:RXRA:ELOVL5 gene:nucleosomes = complex of p-Y78,Y102-PPARG2:RXRA Heterodimer, ELOVL5 gene:nucleosome
  PPARG:RXRA:FABP4 gene:nucleosomes = complex of PPARG:RXRA, FABP4 gene:Nucleosomes
  p-Y78,Y102-PPARG2:RXRA:GPAM gene:nucleosomes = complex of p-Y78,Y102-PPARG2:RXRA Heterodimer, GPAM gene:nucleosome
  PPARG:RXRA:LIPE gene:nucleosomes = complex of PPARG:RXRA, LIPE gene:Nucleosome
  PPARG:RXRA:LPIN1 gene:nucleosomes = complex of PPARG:RXRA, LPIN1 gene:Nucleosome
  PPARG:RXRA:LPL gene:nucleosomes = complex of PPARG:RXRA, LPL gene:Nucleosome
  PPARG:RXRA:MGLL gene:nucleosomes = complex of PPARG:RXRA, MGLL gene:Nucleosome
  PPARG:RXRA:PDK4 gene:nucleosomes = complex of PPARG:RXRA, PDK4 gene:Nucleosome
  PPARG:RXRA:PEX11A gene:nucleosomes = complex of PPARG:RXRA, PEX11A gene:Nucleosome
  PPARG:RXRA:PLIN1 gene:nucleosomes = complex of PPARG:RXRA, PLIN1 gene:Nucleosome
  PPARG:RXRA:PLIN2 gene:nucleosomes = complex of PPARG:RXRA, PLIN2 gene:nucleosome
  PPARG:RXRA:PLIN4 gene:nucleosomes = complex of PLIN4 gene:Nucleosome, PPARG:RXRA
  PPARG:RXRA:PNPLA2 gene:nucleosomes = complex of PPARG:RXRA, PNPLA2 gene:Nucleosome
  PPARG:RXRA:PPARG gene:nucleosomes = complex of PPARG:RXRA, PPARG gene:Nucleosomes
  PPARG:RXRA:SCD gene:nucleosomes = complex of PPARG:RXRA, SCD gene:Nucleosome
  p-Y78,Y102-PPARG2:RXRA:SCD5 gene:nucleosomes = complex of p-Y78,Y102-PPARG2:RXRA Heterodimer, SCD5 gene:nucleosome
  p-Y78,Y102-PPARG2:RXRA:THRSP gene:nucleosomes = complex of p-Y78,Y102-PPARG2:RXRA Heterodimer, THRSP gene:nucleosome
Evidence (PubMed): 19748282, 11861525, 18039840, 11522676, 17761196, 7838715, 18845124, 12754253, 18981474, 27806304, 12829629, 30335158
Leads to: step 5

Step 5: Unliganded PPARG:RXRA heterodimer recruits corepressors to target gene loci
When activating ligands of PPARG are absent, PPARG:RXRA recruits the NCoR/SMRT corepressor complexes (reviewed in Farmer 2006, Cohen 2006, Jeninga et al. 2009). Based on studies in mouse adipocytes, yeast-two-hybrid studies using recombinant mouse proteins, and in vitro studies with mouse reagents, the NCoR/SMRT subunits NCOR2 (SMRT) (Lavinsky et al. 1998, Guan et al. 2005, Allen et al. 2006), NCOR1 (NCoR) (Krogsdam et al. 2002, Guan et al. 2005, Allen et al. 2006), and HDAC3 (Fajas et al. 2002, Guan et al. 2005) were shown to be recruited to unliganded PPARG:RXRA to maintain the target genes in an inactive state. The recruitment of NCoR/SMRT complexes may differ between different PPARG target genes and developmental stages in adipocytes and depend on the chromatin state (Guan et al. 2005). Based on studies in mouse adipocytes, downregulation of NCOR1 or NCOR2 leads to increased expression of PPARG target genes in the presence of PPARG ligands (Yu et al. 2005). Based on a mouse study, PPARG may have a higher affinity for NCOR2 than NCOR1, which may be further increased in the presence of activated ERKs (MAPK1/3) (Lavinsky et al. 1998). The recombinant human PPARG:RXRA complex bound to peroxisome proliferator response element (PPRE)-containing oligonucleotides binds both mouse Ncor1 and Ncor2 (Gurnell et al. 2000). Human PPARG2 interacts with NCOR1, and the interaction is abolished in the presence of PPARG agonists (Oberfield et al. 1999). No significant interaction was detected between human PPARG2 and NCOR2 (Oberfield et al. 1999). In the study by Fujimura et al. 2005, both human NCOR1 and NCOR2 interacted with human PPARG2 in the absence of ligand, and were released from PPARG2 in the presence of ligand. While both PPARG1:RXRA and PPARG2:RXRA complexes interact with both NCOR1 and NCOR2 in vitro, NCOR1 and NCOR2 may not be recruited to every PPARG:RXRA target promoter (Zamir et al. 1997). Recombinant mouse Pparg and Hdac1 were reported to interact in vitro, but the in vivo significance of this interaction, if any, is unknown (Yoo et al. 2006). While Hdac1 levels decrease during differentiation of mouse adipocytes, levels of Hdac3, an NCoR/SMRT component, are unaffected (Yoo et al. 2006). Hypophosphorylated RB1 was reported to promote association of HDAC3 with the ligand-bound PPARG in human osteosarcoma cell lines (Fajas et al. 2002). Based on studies in mouse preadipocyte cell line 3T3-L1, RB1 may tune the association and release of corepressors and thus the transcriptional activity of the PPARG:RXRA complex with mitotic clonal expansion and mitotic exit of differentiating adipocytes (Fajas et al. 2002). Based on studies in mice, NAD-dependent protein deacetylase SIRT1 associates with PPARG and NCOR/SMRT at PPARG-target genes during fasting and contributes to repression of PPARG-mediated transcription (Picard et al. 2004). Using human embryonic lung diploid fibroblast cell lines WI-38 and 2BS, SIRT1 was shown to deacetylate PPARG, which decreases PPARG transcriptional activity (Han et al. 2010). PPARG can form a complex with SIRT1 on the SIRT1 promoter, acting to decrease SIRT1 gene transcription, thus creating a negative feedback loop (Han et al. 2010). Transcriptional levels of SIRT1 decline in senescent WI-38 cells and in lung, fat, and heart tissues from senescent mice (Han et al. 2010). PPARG levels remain constant in young and senescent cells, but the transcriptional activity of PPARG increases in senescent cells (Han et al. 2010). Expression of Zbtb7c, a putative transcriptional repressor of Sirt1, is increased in the liver and white adipose tissues of aging or high-fat diet-fed mice (Choi et al. 2021). CDK5-mediated phosphorylation of PPARG2 on serine residue S273 (corresponds to S245 in PPARG1) was reported to increase the affinity of PPARG2 for the corepressor NCOR2 (SMRT), while decreasing the affinity for NCOR1 (NCoR) (Dias et al. 2020: human recombinant PPARG2 was used with human recombinant NCOR2 and mouse recombinant Ncor1).
PPARG:RXRA:Adipogenesis genes:Nucleosomes + 26 NCoR/SMRT complex → PPARG:RXRA:NCoR/SMRT:adipogenesis genes:Nucleosomes (repressive chromatin state)
Compartment: nucleoplasm
Activators (+): RB1 | CDK5 | SIRT1
Where:
  NCoR/SMRT complex = any of NCOR1 complex, SMRT complex
  NCOR1 complex = complex of 2 HDAC3, TBL1 tetramer, TBL1R tetramer, 2 NCOR1:GPS2
  TBL1 tetramer, TBL1R tetramer = any of TBL1 tetramer, TBL1R tetramer
  TBL1 tetramer = complex of 2 TBL1 dimer
  TBL1 dimer = complex of 2 TBL1X
  TBL1R tetramer = complex of 2 TBL1R dimer
  TBL1R dimer = complex of 2 TBL1XR1
  NCOR1:GPS2 = complex of NCOR1, GPS2
  SMRT complex = complex of 2 SMRT:GPS2, 2 HDAC3, TBL1 tetramer, TBL1R tetramer
  SMRT:GPS2 = complex of GPS2, NCOR2
  PPARG:RXRA:NCoR/SMRT:adipogenesis genes:Nucleosomes (repressive chromatin state) = any of PPARG:RXRA:NCoR/SMRT:ACSL1 gene:nucleosomes, p-Y78,Y102-PPARG2:RXRA:NCoR/SMRT:ACSS3 gene:nucleosomes, PPARG:RXRA:NCoR/SMRT:ADIPOQ gene:nucleosomes, PPARG:RXRA:NCoR/SMRT:AGPAT2 gene:nucleosomes, PPARG:RXRA:NCoR/SMRT:ANGPTL4 gene:nucleosomes, PPARG:RXRA:NCoR/SMRT:CD36 gene:nucleosomes, PPARG:RXRA:NCoR/SMRT:CEBPA gene:nucleosomes, PPARG:RXRA:NCoR/SMRT:CIDEC gene:nucleosomes, PPARG:RXRA:NCoR/SMRT:DGAT2 gene:nucleosomes, p-Y78,Y102-PPARG2:RXRA:NCoR/SMRT:ELOVL5 gene:nucleosomes, PPARG:RXRA:NCoR/SMRT:FABP4 gene:nucleosomes, p-Y78,Y102-PPARG2:RXRA:NCoR/SMRT:GPAM gene:nucleosomes, PPARG:RXRA:NCoR/SMRT:LIPE gene:nucleosomes, PPARG:RXRA:NCoR/SMRT:LPIN1 gene:nucleosomes, PPARG:RXRA:NCoR/SMRT:LPL gene:nucleosomes, PPARG:RXRA:NCoR/SMRT:MGLL gene:nucleosomes, PPARG:RXRA:NCoR/SMRT:PDK4 gene:nucleosomes, PPARG:RXRA:NCoR/SMRT:PEX11A gene:nucleosomes, PPARG:RXRA:NCoR/SMRT:PLIN1 gene:nucleosomes, PPARG:RXRA:NCoR/SMRT:PLIN2 gene:nucleosomes, PPARG:RXRA:NCoR/SMRT:PLIN4 gene:nucleosomes, PPARG:RXRA:NCoR/SMRT:PNPLA2 gene:nucleosomes, PPARG:RXRA:NCoR/SMRT:PPARG gene:nucleosomes, PPARG:RXRA:NCoR/SMRT:SCD gene:nucleosomes, p-Y78,Y102-PPARG2:RXRA:NCoR/SMRT:SCD5 gene:nucleosomes, p-Y78,Y102-PPARG2:RXRA:NCoR/SMRT:THRSP gene:nucleosomes
  PPARG:RXRA:NCoR/SMRT:ACSL1 gene:nucleosomes = complex of PPARG:RXRA, ACSL1 gene:Nucleosome, NCoR/SMRT complex
  p-Y78,Y102-PPARG2:RXRA:NCoR/SMRT:ACSS3 gene:nucleosomes = complex of p-Y78,Y102-PPARG2:RXRA:ACSS3 gene:nucleosomes, NCoR/SMRT complex
  PPARG:RXRA:NCoR/SMRT:ADIPOQ gene:nucleosomes = complex of PPARG:RXRA, ADIPOQ gene:Nucleosome, NCoR/SMRT complex
  PPARG:RXRA:NCoR/SMRT:AGPAT2 gene:nucleosomes = complex of PPARG:RXRA, AGPAT2 gene:nucleosome, NCoR/SMRT complex
  PPARG:RXRA:NCoR/SMRT:ANGPTL4 gene:nucleosomes = complex of PPARG:RXRA, ANGPTL4 gene:Nucleosome, NCoR/SMRT complex
  PPARG:RXRA:NCoR/SMRT:CD36 gene:nucleosomes = complex of PPARG:RXRA, CD36 gene:Nucleosomes, NCoR/SMRT complex
  PPARG:RXRA:NCoR/SMRT:CEBPA gene:nucleosomes = complex of PPARG:RXRA, CEBPA gene:Nucleosome, NCoR/SMRT complex
  PPARG:RXRA:NCoR/SMRT:CIDEC gene:nucleosomes = complex of PPARG:RXRA, CIDEC gene:nucleosome, NCoR/SMRT complex
  PPARG:RXRA:NCoR/SMRT:DGAT2 gene:nucleosomes = complex of PPARG:RXRA, DGAT2 gene:Nucleosome, NCoR/SMRT complex
  p-Y78,Y102-PPARG2:RXRA:NCoR/SMRT:ELOVL5 gene:nucleosomes = complex of p-Y78,Y102-PPARG2:RXRA:ELOVL5 gene:nucleosomes, NCoR/SMRT complex
  PPARG:RXRA:NCoR/SMRT:FABP4 gene:nucleosomes = complex of PPARG:RXRA, FABP4 gene:Nucleosomes, NCoR/SMRT complex
  p-Y78,Y102-PPARG2:RXRA:NCoR/SMRT:GPAM gene:nucleosomes = complex of p-Y78,Y102-PPARG2:RXRA:GPAM gene:nucleosomes, NCoR/SMRT complex
  PPARG:RXRA:NCoR/SMRT:LIPE gene:nucleosomes = complex of PPARG:RXRA, LIPE gene:Nucleosome, NCoR/SMRT complex
  PPARG:RXRA:NCoR/SMRT:LPIN1 gene:nucleosomes = complex of PPARG:RXRA, LPIN1 gene:Nucleosome, NCoR/SMRT complex
  PPARG:RXRA:NCoR/SMRT:LPL gene:nucleosomes = complex of PPARG:RXRA, LPL gene:Nucleosome, NCoR/SMRT complex
  PPARG:RXRA:NCoR/SMRT:MGLL gene:nucleosomes = complex of PPARG:RXRA, MGLL gene:Nucleosome, NCoR/SMRT complex
  PPARG:RXRA:NCoR/SMRT:PDK4 gene:nucleosomes = complex of PPARG:RXRA, PDK4 gene:Nucleosome, NCoR/SMRT complex
  PPARG:RXRA:NCoR/SMRT:PEX11A gene:nucleosomes = complex of PPARG:RXRA, PEX11A gene:Nucleosome, NCoR/SMRT complex
  PPARG:RXRA:NCoR/SMRT:PLIN1 gene:nucleosomes = complex of PPARG:RXRA, PLIN1 gene:Nucleosome, NCoR/SMRT complex
  PPARG:RXRA:NCoR/SMRT:PLIN2 gene:nucleosomes = complex of PPARG:RXRA, PLIN2 gene:nucleosome, NCoR/SMRT complex
  PPARG:RXRA:NCoR/SMRT:PLIN4 gene:nucleosomes = complex of PLIN4 gene:Nucleosome, PPARG:RXRA, NCoR/SMRT complex
  PPARG:RXRA:NCoR/SMRT:PNPLA2 gene:nucleosomes = complex of PPARG:RXRA, PNPLA2 gene:Nucleosome, NCoR/SMRT complex
  PPARG:RXRA:NCoR/SMRT:PPARG gene:nucleosomes = complex of PPARG:RXRA, PPARG gene:Nucleosomes, NCoR/SMRT complex
  PPARG:RXRA:NCoR/SMRT:SCD gene:nucleosomes = complex of PPARG:RXRA, SCD gene:Nucleosome, NCoR/SMRT complex
  p-Y78,Y102-PPARG2:RXRA:NCoR/SMRT:SCD5 gene:nucleosomes = complex of p-Y78,Y102-PPARG2:RXRA:SCD5 gene:nucleosomes, NCoR/SMRT complex
  p-Y78,Y102-PPARG2:RXRA:NCoR/SMRT:THRSP gene:nucleosomes = complex of p-Y78,Y102-PPARG2:RXRA:THRSP gene:nucleosomes, NCoR/SMRT complex
Evidence (PubMed): 11903058, 20660480, 16314690, 16604166, 9501191, 33329381, 16407282, 15175761, 19748282, 12479814, 17011499, 15681609, 15691842, 9106656, 10681562, 16936200, 34017061, 10339548
Leads to: step 6

Step 6: PPARG binds ligands
Natural ligands of PPARG, which are derived from fatty acids, are incompletely characterized. One of the natural ligands known to activate PPARG and stimulate lipogenesis is 15d PGJ2 (15 deoxy delta12,14 PGJ2), a derivative of the prostaglandin J2 series (PGJ2) (Kliewer et al. 1995: human PPARG1 isoform was used; Forman et al. 1995: mouse Pparg1 isoform was used; Krey et al. 1997: Xenopus, mouse, and human PPARG were used; Mukherjee et al. 1997: human PPARG1 and PPARG2 isoforms were used; Kliewer et al. 1997: Xenopus PPARG was used; Nagy et al. 1998: mouse PPARG was used).
Other natural ligands of PPARG were reported to be 9S-HODE - (9S,10E,12Z)-9-hydroxyoctadeca-10,12-dienoic acid (Nagy et al 1998: an order of a magnitude lower affinity for mouse PPARG than 15d-PGJ2; Itoh et al. 2008: crystal structure of the ligand-binding domain – LBD – of human PPARG associated with 9S-HODE suggest that two molecules of 9S-HODE might bind to the LBD of PPARG; Umeno et al. 2020: contradicts other studies implying that 9S-HODE acts as an antagonist of PPARG) and 13S-HODE - (9Z,11E,13S)-13-hydroxyoctadeca-9,11-dienoic acid (Nagy et al. 1998: an order of magnitude lower affinity for mouse PPARG than 15d-PGJ2 and lower affinity than 9S-HODE; Zuo et al. 2006: 13S-HODE, produced from linoleic acid by human 15-lipoxygenase-1, binds to and activates transcriptional activity of human PPARG; Itoh et al. 2008: crystal structure of the LBD of human PPARG associated with 13S-HODE suggests that 13S-HODE is a weaker ligand than 9S-HODE; Umeno et al. 2020: 13S-HODE activates Pparg in mouse adipocyte line 3T3-L1). A study using mouse Pparg1 and Pparg2 showed that 15d-PGJ2 binds to both Pparg isoforms with equal affinity (Mueller et al. 2002).
Other possible natural ligands of PPARG include abietic acid (Takahashi et al. 2003), 4-hydroxydocosahexaenoic acid (4-HDHA) (Itoh et al. 2008), 5-hydroxyeicosapentaenoic acid (5-HEPA) (Itoh et al. 2008), docosahexaenoic acid (DHA) (Itoh et al. 2008), 4-oxodocosahexaenoic acid (4-oxoDHA) (Itoh et al. 2008), and 6-oxooctadecatrienoic acid (6-oxoOTE) (Itoh et al. 2008). Oxo fatty acids, 4-oxoDHA and 6-oxoOTE, form a covalent bond with the LBD of human PPARG and are more potent in activating PPARG (Itoh et al. 2008).
It is uncertain whether any of these natural ligands serve as physiological ligands. A study of mouse pre-adipocyte cell line 3T3-L1 suggested that an endogenous, physiological ligand, likely different from 15d-PGJ2, appeared early in adipogenesis in response to increase in cAMP, accumulated in the medium, and dissipated in later stages of adipogenesis (Tzameli et al. 2004). The synthesis of endogenous ligand, which is maximal in the first four days of adipogenic differentiation of 3T3-L1 cells, is dependent on the activity of lipoxygenases (Madsen et al. 2003).
In an early study, it was shown that ligands of PPARG do not access PPARG through passive diffusion but are delivered by scavenger receptors such as CD36 (Nagy et al. 1998). A detailed study of ligand delivery to PPARs showed that FABP4 delivers both the natural ligand 15d-PGJ2 and synthetic ligands to PPARG through channeling, which involved direct contact between PPARG and FABP4 (Tan et al. 2002: mouse Fabp4 and Pparg were used). Binding of certain ligands triggers nuclear translocation of FABP4, enabling it to interact with PPARG (Gillilan et al. 2007: mouse Fabp4 was used).
While ligands bind to the LBD located in the C-terminus of PPARG, ligand binding is regulated by intramolecular communication between the amino-terminal A/B domain of PPARG with its LBD; MAPK-mediated phosphorylation of S112 in the A/B domain of PPARG negatively regulates ligand binding (Shao et al. 1998).
It is important to note that plasticizers, such as phtalates, which are used to increase the flexibility of polyvinyl chloride (PVC) products, once inside the body, produce metabolites that were reported to act as PPARG agonists, which can have adverse effect on human and animal health (Useini et al. 2023).
PPARG natural ligands:FABP4 + PPARG:RXRA:NCoR/SMRT:adipogenesis genes:Nucleosomes (repressive chromatin state) → FABP4 + PPARG ligands:PPARG:RXRA:Corepressors:adipogenesis genes:Nucleosomes
Compartment: nucleoplasm
Where:
  PPARG natural ligands:FABP4 = complex of FABP4, PPARG natural ligands
  PPARG natural ligands = any of 15d-PGJ2, 13S-HODE, 9S-HODE
  15d-PGJ2 = 15-deoxy-Delta(12,14)-prostaglandin J2(1-)
  PPARG ligands:PPARG:RXRA:Corepressors:adipogenesis genes:Nucleosomes = any of Ligand-bound PPARG:RXRA:NCoR/SMRT:ACSL1 gene:nucleosomes, Ligand-bound p-Y78,Y102-PPARG2:RXRA:NCoR/SMRT:ACSS3 gene:nucleosomes, Ligand-bound PPARG:RXRA:NCoR/SMRT:ADIPOQ gene:nucleosomes, Ligand-bound PPARG:RXRA:NCoR/SMRT:AGPAT2 gene:nucleosomes, Ligand-bound PPARG:RXRA:NCoR/SMRT:ANGPTL4 gene:nucleosomes, Ligand-bound PPARG:RXRA:NCoR/SMRT:CD36 gene:nucleosomes, Ligand-bound PPARG:RXRA:NCoR/SMRT:CEBPA gene:nucleosomes, Ligand-bound PPARG:RXRA:NCoR/SMRT:CIDEC gene:nucleosomes, Ligand-bound PPARG:RXRA:NCoR/SMRT:DGAT2 gene:nucleosomes, Ligand-bound p-Y78,Y102-PPARG2:RXRA:NCoR/SMRT:ELOVL5 gene:nucleosomes, Ligand-bound PPARG:RXRA:NCoR/SMRT:FABP4 gene:nucleosomes, Ligand-bound p-Y78,Y102-PPARG2:RXRA:NCoR/SMRT:GPAM gene:nucleosomes, Ligand-bound PPARG:RXRA:NCoR/SMRT:LIPE gene:nucleosomes, Ligand-bound PPARG:RXRA:NCoR/SMRT:LPIN1 gene:nucleosomes, Ligand-bound PPARG:RXRA:NCoR/SMRT:LPL gene:nucleosomes, Ligand-bound PPARG:RXRA:NCoR/SMRT:MGLL gene:nucleosomes, Ligand-bound PPARG:RXRA:NCoR/SMRT:PDK4 gene:nucleosomes, Ligand-bound PPARG:RXRA:NCoR/SMRT:PEX11A gene:nucleosomes, Ligand-bound PPARG:RXRA:NCoR/SMRT:PLIN1 gene:nucleosomes, Ligand-bound PPARG:RXRA:NCoR/SMRT:PLIN2 gene:nucleosomes, Ligand-bound PPARG:RXRA:NCoR/SMRT:PLIN4 gene:nucleosomes, Ligand-bound PPARG:RXRA:NCoR/SMRT:PNPLA2 gene:nucleosomes, Ligand-bound PPARG:RXRA:NCoR/SMRT:PPARG gene:nucleosomes, Ligand-bound PPARG:RXRA:NCoR/SMRT:SCD gene:nucleosomes, Ligand-bound p-Y78,Y102-PPARG2:RXRA:NCoR/SMRT:SCD5 gene:nucleosomes, Ligand-bound p-Y78,Y102-PPARG2:RXRA:NCoR/SMRT:THRSP gene:nucleosomes
  Ligand-bound PPARG:RXRA:NCoR/SMRT:ACSL1 gene:nucleosomes = complex of PPARG:RXRA, PPARG natural ligands, ACSL1 gene:Nucleosome, NCoR/SMRT complex
  Ligand-bound p-Y78,Y102-PPARG2:RXRA:NCoR/SMRT:ACSS3 gene:nucleosomes = complex of PPARG natural ligands, p-Y78,Y102-PPARG2:RXRA:ACSS3 gene:nucleosomes, NCoR/SMRT complex
  Ligand-bound PPARG:RXRA:NCoR/SMRT:ADIPOQ gene:nucleosomes = complex of PPARG:RXRA, PPARG natural ligands, ADIPOQ gene:Nucleosome, NCoR/SMRT complex
  Ligand-bound PPARG:RXRA:NCoR/SMRT:AGPAT2 gene:nucleosomes = complex of PPARG:RXRA, PPARG natural ligands, AGPAT2 gene:nucleosome, NCoR/SMRT complex
  Ligand-bound PPARG:RXRA:NCoR/SMRT:ANGPTL4 gene:nucleosomes = complex of PPARG:RXRA, PPARG natural ligands, ANGPTL4 gene:Nucleosome, NCoR/SMRT complex
  Ligand-bound PPARG:RXRA:NCoR/SMRT:CD36 gene:nucleosomes = complex of PPARG:RXRA, PPARG natural ligands, CD36 gene:Nucleosomes, NCoR/SMRT complex
  Ligand-bound PPARG:RXRA:NCoR/SMRT:CEBPA gene:nucleosomes = complex of PPARG:RXRA, PPARG natural ligands, CEBPA gene:Nucleosome, NCoR/SMRT complex
  Ligand-bound PPARG:RXRA:NCoR/SMRT:CIDEC gene:nucleosomes = complex of PPARG:RXRA, PPARG natural ligands, CIDEC gene:nucleosome, NCoR/SMRT complex
  Ligand-bound PPARG:RXRA:NCoR/SMRT:DGAT2 gene:nucleosomes = complex of PPARG:RXRA, PPARG natural ligands, DGAT2 gene:Nucleosome, NCoR/SMRT complex
  Ligand-bound p-Y78,Y102-PPARG2:RXRA:NCoR/SMRT:ELOVL5 gene:nucleosomes = complex of PPARG natural ligands, p-Y78,Y102-PPARG2:RXRA:ELOVL5 gene:nucleosomes, NCoR/SMRT complex
  Ligand-bound PPARG:RXRA:NCoR/SMRT:FABP4 gene:nucleosomes = complex of PPARG:RXRA, PPARG natural ligands, FABP4 gene:Nucleosomes, NCoR/SMRT complex
  Ligand-bound p-Y78,Y102-PPARG2:RXRA:NCoR/SMRT:GPAM gene:nucleosomes = complex of p-Y78,Y102-PPARG2:RXRA:GPAM gene:nucleosomes, PPARG natural ligands, NCoR/SMRT complex
  Ligand-bound PPARG:RXRA:NCoR/SMRT:LIPE gene:nucleosomes = complex of PPARG:RXRA, PPARG natural ligands, LIPE gene:Nucleosome, NCoR/SMRT complex
  Ligand-bound PPARG:RXRA:NCoR/SMRT:LPIN1 gene:nucleosomes = complex of PPARG:RXRA, PPARG natural ligands, LPIN1 gene:Nucleosome, NCoR/SMRT complex
  Ligand-bound PPARG:RXRA:NCoR/SMRT:LPL gene:nucleosomes = complex of PPARG:RXRA, PPARG natural ligands, LPL gene:Nucleosome, NCoR/SMRT complex
  Ligand-bound PPARG:RXRA:NCoR/SMRT:MGLL gene:nucleosomes = complex of PPARG:RXRA, PPARG natural ligands, MGLL gene:Nucleosome, NCoR/SMRT complex
  Ligand-bound PPARG:RXRA:NCoR/SMRT:PDK4 gene:nucleosomes = complex of PPARG:RXRA, PPARG natural ligands, PDK4 gene:Nucleosome, NCoR/SMRT complex
  Ligand-bound PPARG:RXRA:NCoR/SMRT:PEX11A gene:nucleosomes = complex of PPARG:RXRA, PPARG natural ligands, PEX11A gene:Nucleosome, NCoR/SMRT complex
  Ligand-bound PPARG:RXRA:NCoR/SMRT:PLIN1 gene:nucleosomes = complex of PPARG:RXRA, PPARG natural ligands, PLIN1 gene:Nucleosome, NCoR/SMRT complex
  Ligand-bound PPARG:RXRA:NCoR/SMRT:PLIN2 gene:nucleosomes = complex of PPARG:RXRA, PPARG natural ligands, PLIN2 gene:nucleosome, NCoR/SMRT complex
  Ligand-bound PPARG:RXRA:NCoR/SMRT:PLIN4 gene:nucleosomes = complex of PLIN4 gene:Nucleosome, PPARG:RXRA, PPARG natural ligands, NCoR/SMRT complex
  Ligand-bound PPARG:RXRA:NCoR/SMRT:PNPLA2 gene:nucleosomes = complex of PPARG:RXRA, PPARG natural ligands, PNPLA2 gene:Nucleosome, NCoR/SMRT complex
  Ligand-bound PPARG:RXRA:NCoR/SMRT:PPARG gene:nucleosomes = complex of PPARG:RXRA, PPARG natural ligands, PPARG gene:Nucleosomes, NCoR/SMRT complex
  Ligand-bound PPARG:RXRA:NCoR/SMRT:SCD gene:nucleosomes = complex of PPARG:RXRA, PPARG natural ligands, SCD gene:Nucleosome, NCoR/SMRT complex
  Ligand-bound p-Y78,Y102-PPARG2:RXRA:NCoR/SMRT:SCD5 gene:nucleosomes = complex of PPARG natural ligands, p-Y78,Y102-PPARG2:RXRA:SCD5 gene:nucleosomes, NCoR/SMRT complex
  Ligand-bound p-Y78,Y102-PPARG2:RXRA:NCoR/SMRT:THRSP gene:nucleosomes = complex of PPARG natural ligands, p-Y78,Y102-PPARG2:RXRA:THRSP gene:nucleosomes, NCoR/SMRT complex
Evidence (PubMed): 8521497, 16288226, 12077340, 9113987, 12935909, 9845075, 9171241, 12200443, 19172745, 15190061, 32266936, 9065481, 8521498, 18320708, 36841188, 9568715
Leads to: step 7